Curated chemical-gene interactions, Comparative Toxicogenomics Database
Organism: Homo sapiens

Interactions in context:
- AKR1B1 protein promotes the reaction [[ALB protein binds to the compound] which results in increased secretion of TNF protein] (PMID 30682331)
- [ALB protein binds to the compound] which results in increased secretion of TNF protein (PMID 30682331)
- Colchicine inhibits the reaction [[Pyruvaldehyde results in increased glycation of ALB protein] which results in decreased abundance of the compound] (PMID 38372178)
- [Pyruvaldehyde results in increased glycation of ALB protein] which results in increased abundance of the compound (PMID 38372178)
- sorbinil inhibits the reaction [[ALB protein binds to the compound] which results in increased secretion of TNF protein] (PMID 30682331)

Effects on cell and tissue processes:
- [ALB protein binds to the compound] which results in increased positive regulation of microglial cell migration, in Retina, Microglia, Cells, Cultured (PMID 30682331)
- sorbinil inhibits the reaction [[ALB protein binds to the compound] which results in increased positive regulation of microglial cell migration], in Retina, Microglia, Cells, Cultured (PMID 30682331)

Compound: Fructosamine (MeSH D019270)
